PAK1IP1: pathway-derived functional interactions
Reactome functional interaction network. Organism: Homo sapiens.

- PAK1IP1 is acted on by [expression control] MYC.